MNXR164426: reaction in the MetaNetX namespace

Reaction: beta-amyrin (MNXM1077) + 3 a reduced flavin (MNXM728238) + 3 O2 (MNXM735438) = 11-deoxoglycyrrhetinate (MNXM1372155) + 3 an oxidized flavin (MNXM729100) + 4 H2O (WATER)
Not balanced or not checked.
Compounds:
- beta-amyrin (MNXM1077; chebi:10352), C30H50O, charge 0, SMILES CC1(C)CC[C@]2(C)CC[C@]3(C)C(=CC[C@@H]4[C@@]5(C)CC[C@H](O)C(C)(C)[C@@H]5CC[C@]43C)[C@@H]2C1
- a reduced flavin (MNXM728238; chebi:62787), C12H11N4O2*, charge 0, SMILES [*]N1C2=CC(C)=C(C)C=C2NC2=C1NC(=O)NC2=O
- O2 (MNXM735438; chebi:15379), O2, charge 0, SMILES O=O
- 11-deoxoglycyrrhetinate (MNXM1372155; metacycM:CPD-14486), C30H48O3, charge 0, SMILES CC1(C)C2CC[C@]3(C)C(CC=C4[C@@H]5C[C@@](C)(C(=O)O)CC[C@]5(C)CC[C@]43C)[C@@]2(C)CC[C@@H]1O
- an oxidized flavin (MNXM729100; chebi:60531), C12H8N4O2*, charge -1, SMILES [*]N1C2=CC(C)=C(C)C=C2N=C2C(=O)[N-]C(=O)N=C21
- H2O (WATER; mnx:WATER), H2O, charge 0, SMILES [H]O[H]
EC numbers: 1.14.14.M32

The same reaction in each source database:
- MetaCyc RXN-19714: beta-amyrin + 3 a reduced [NADPH-hemoprotein reductase] + 3 dioxygen => 11-deoxoglycyrrhetinate + 3 an oxidized [NADPH-hemoprotein reductase] + 4 H2O
